Mycbp (MGI:MGI:1891750)
GO-CAM causal activity model. Organism: Mus musculus.

Other statements:
- Mycbp (located in cytoplasm) [GO_REF:0000008]